small nucleolar RNA SNOR134
KEGG ortholog K28290
Symbol: SNOR134

Genes in model organisms:
- Arabidopsis thaliana (thale cress): AT1G04197, AT1G04217, AT4G04485
